MNXR132110: 2,4-dienoyl-CoA reductase [(2E)-enoyl-CoA-producing]

Reaction: trans-2,cis-(4,7,10,13,16,19)-Docosaheptaenoyl-CoA + NADPH = trans-3,cis-(7,10,13,16,19)-Docosahexenoyl-CoA + NADP(+)
Not balanced or not checked.
Compounds:
- trans-2,cis-(4,7,10,13,16,19)-Docosaheptaenoyl-CoA (MNXM169266; sabiorkM:28940)
- NADPH (MNXM738702; chebi:57783), C21H26N7O17P3, charge -4, SMILES NC(=O)C1=CN([C@@H]2O[C@H](COP(=O)([O-])OP(=O)([O-])OC[C@H]3O[C@@H](N4C=NC5=C4N=CN=C5N)[C@H](OP(=O)([O-])[O-])[C@@H]3O)[C@@H](O)[C@H]2O)C=CC1
- trans-3,cis-(7,10,13,16,19)-Docosahexenoyl-CoA (MNXM169278; sabiorkM:28939)
- NADP(+) (MNXM5; chebi:58349), C21H25N7O17P3, charge -3, SMILES NC(=O)C1=CC=C[N+]([C@@H]2O[C@H](COP(=O)([O-])OP(=O)([O-])OC[C@H]3O[C@@H](N4C=NC5=C4N=CN=C5N)[C@H](OP(=O)([O-])[O-])[C@@H]3O)[C@@H](O)[C@H]2O)=C1
EC numbers: 1.3.1.34 (2,4-dienoyl-CoA reductase [(2E)-enoyl-CoA-producing])

The same reaction in each source database:
- SABIO-RK 13531: H+ + NADPH + trans-2,cis-(4,7,10,13,16,19)-Docosaheptaenoyl-CoA = NADP+ + trans-3,cis-(7,10,13,16,19)-Docosahexenoyl-CoA
